Benzoyl-CoA degradation in Geobacter metallireducens (strain ATCC 53774 / DSM 7210 / GS-15)

Class: Aromatic compound metabolism

Member: 6-oxocyclohex-1-ene-1-carbonyl-CoA hydrolase, gene bamA (Gmet_2088), UniProt Q39TV7, EC 3.7.1.21
  6-oxocyclohex-1-ene-1-carbonyl-CoA + 2 H2O = 3-hydroxy-6-carboxyhexanoyl-CoA + H(+) [RHEA:39651] PMID:18312395
  Evidence for the pathway: curator inference
